Relations of Homo sapiens FOXO1 in PhosphoSitePlus, through Pathway Commons

FOXO1 has its phosphorylation controlled by AKT1 [PMID 10102273, 10358075, 10358076, 11030146, 11237865, 11311120 and 94 more]; CDK1 [PMID 17038621, 18356527, 18408765, 18786403, 21441927, 23469153 and 2 more]; CDK2 [PMID 17038621, 18356527, 18408765, 18786403, 20061393, 20363803 and 10 more]; CDK4 [PMID 17038621, 18356527, 18408765, 18786403, 21441927, 23469153 and 2 more]; CDK5 [PMID 17038621, 18356527, 18408765, 18786403, 21441927, 23469153 and 2 more]; CSNK1A1 [PMID 11980723, 14664696, 20110348, 21983960]; DYRK1A [PMID 11311120, 11980723, 14664696, 20061393, 20736484, 21983960 and 5 more]; IKBKB [PMID 10358075, 10358076, 11237865, 11311120, 11980723, 12228231 and 16 more]; NLK [PMID 11311120, 11980723, 14664696, 20061393, 20736484, 21983960 and 5 more]; PRKAA1 [PMID 25065674]; PRKACA [PMID 30201683]; STK4 [PMID 18786403, 27251275, 32471246].
FOXO1 has its state changed by AKT1 [PMID 10102273, 10358075, 10358076, 11030146, 11237865, 11311120 and 96 more].